Pathway: L-arginine biosynthesis
Organism: Ajellomyces capsulatus (strain G186AR / H82 / ATCC MYA-2454 / RMSCC 2432) (Darling's disease fungus) (Histoplasma capsulatum)

Class: Amino-acid biosynthesis

Sub-pathway: L-ornithine and N-acetyl-L-glutamate from L-glutamate and N(2)-acetyl-L-ornithine (cyclic)
Step 1 of 1: Arginine biosynthesis bifunctional protein ArgJ, mitochondrial, gene HCBG_02095, UniProt C0NE02, EC 2.3.1.35, 2.3.1.1
  N(2)-acetyl-L-ornithine + L-glutamate = N-acetyl-L-glutamate + L-ornithine [RHEA:15349]
  L-glutamate + acetyl-CoA = N-acetyl-L-glutamate + CoA + H(+) [RHEA:24292]
  Location: Mitochondrion matrix
  Evidence for the pathway: by sequence model

Sub-pathway: N(2)-acetyl-L-ornithine from L-glutamate
Step 1 of 4: Arginine biosynthesis bifunctional protein ArgJ, mitochondrial, gene HCBG_02095, UniProt C0NE02, EC 2.3.1.35, 2.3.1.1
  N(2)-acetyl-L-ornithine + L-glutamate = N-acetyl-L-glutamate + L-ornithine [RHEA:15349]
  L-glutamate + acetyl-CoA = N-acetyl-L-glutamate + CoA + H(+) [RHEA:24292]
  Location: Mitochondrion matrix
  Evidence for the pathway: by sequence model
